A KEGG ortholog group

[Functional classification]
  KEGG Orthology (KO) > Not Included in Pathway or Brite > Poorly characterized > Function unknown

The ortholog described above: uncharacterized protein
KEGG ortholog K09966

[Genes in model organisms]
  Mycobacterium tuberculosis H37Rv: Rv3745c
  Synechocystis sp. PCC 6803: slr1628

[Cross-references]
  COG: COG3651
